Tmprss9 (MGI:MGI:3612246)
GO-CAM causal activity model. Organism: Mus musculus.

Annotated activities:
- Tmprss9 acts causally upstream of or within proteolysis [PMID 16872279]
- Tmprss9 acts causally upstream of or within plasminogen activation [PMID 16872279]
- Tmprss9 has serine-type peptidase activity [PMID 16872279]